Pathway figure: The bipartite metabolic model of C
Paper: Multiple Substrate Usage of Coxiella burnetii to Feed a Bipartite Metabolic Network. Ina Häuslein, et al. Front Cell Infect Microbiol. 2017;7:285. PMC5489692, F5

Caption: The bipartite metabolic model of C. burnetii (A) and L. pneumophila (B). The network is divided into two modules. Module 1 comprises glycolytic and gluconeogenetic reactions, the ED pathway, the shikimate/chorismate pathway as well as the biosynthesis of cell wall components. Module 2 includes the TCA cycle, fatty acid and PHB biosynthesis as well as the biosynthesis of the central cell wall component DAP. Color and size of arrows indicate direction and intensity of carbon flux from serine (green), glucose (blue) and glycerol (red). Serine serves as a main carbon and energy source which is predominantly metabolized in the TCA cycle for energy generation in both pathogens (Module 2). Nevertheless, in C. burnetii serine is not metabolized in as high rates as in L. pneumophila. Furthermore, carbon flux from this amino acid occurs exclusively into the second part of metabolism (TCA cycle) in C. burnetii, whereas carbon flux from serine also occurs into the upper part of metabolism in L. pneumophila. Glucose catabolism differs in both pathogenic bacteria. While C. burnetii degrades glucose in glycolytic reactions, L. pneumophila uses predominantly the Entner-Doudoroff pathway. Thereby, C. burnetii uses glucose very efficiently in both parts of metabolism, also for tyrosine biosynthesis via the shikimate pathway. In contrast, usage of glucose by L. pneumophila is much lower and more restricted toward the upper part of metabolism. Glycerol is metabolized at very low rates by L. pneumophila and thereby used exclusively in gluconeogenetic reactions and the PPP. In contrast, it effectively serves as carbon source for both modules in C. burnetii, and also for tyrosine biosynthesis in the shikimate pathway. Furthermore, glycerol is preferably used for cell wall biosynthesis by C. burnetii. α-KGA, α-ketoglutarate; DAP, diaminopimelate; Pyr, pyruvate; OAA, oxaloacetate; Acyl-CoA, acetyl-CoA, Man, mannose; Gal, galactose; 3-HB, 3-hydroxybutyrate; PHB, poly-hydroxybutyrate; PEP, phosphoenolpyruvate; GAP, glyceraldehyde 3-phosphate; DHAP, dihydroxyacetone phosphate; TK, transketolase; TA, transaldolase; G3P, glycerol 3-phosphate; PPP, pentose phosphate pathway; TCA, TCA cycle.
